CNPY3: pathway-derived functional interactions
Reactome functional interaction network. Organism: Homo sapiens.

- CNPY3 is functionally linked, without direction, to [same complex, shared input] HSP90B1, TLR7, TLR9.